Relations of Homo sapiens FLT3LG in Comparative Toxicogenomics Database, through Pathway Commons
Gene-to-gene relations here were derived automatically, often by joining two papers through a shared chemical. They need not mean that one gene acts on the other.

FLT3LG changes the state of AKT1 [PMID 1374684, 1381348, 2466336, 2833705, 7543144, 7624799 and 115 more]; RPS6.
FLT3LG controls expression of LAT2.
FLT3LG is affected by (+)-catechin [PMID 15465739]; 2,3,7,8-tetrachlorodibenzodioxine [PMID 21296121]; CD437 [PMID 12958071]; Flavonoids analog [PMID 15465739]; N-acetyl-L-cysteine [PMID 26138014]; Nor-9-carboxy-delta9-THC [PMID 30521419]; Resveratrol [PMID 23557933, 26160960]; StemRegenin 1 [PMID 26160960]; benzo[a]pyrene [PMID 27901495]; cadmium dichloride [PMID 26138014]; cannabidiol [PMID 27932991]; cisplatin [PMID 21151649, 27392435]; diazinon [PMID 22964155]; diethylstilbestrol [PMID 15766595]; ethyl methanesulfonate [PMID 23649840]; isotretinoin [PMID 20436886]; lipopolysaccharide [PMID 32800949]; methyl methanesulfonate [PMID 23649840]; nickel atom [PMID 24768652, 25583101]; perfluorohexanesulfonic acid [PMID 25812627]; perfluorononanoic acid [PMID 25812627]; perfluorooctanoic acid [PMID 25812627]; polyphenol [PMID 15465739]; silicon dioxide [PMID 25895662]; valproic acid [PMID 29154799].
FLT3LG is affected by wortmannin [PMID 23001822].